# PreQ0 Metabolism (SMP0001907, PW001893)

Organism: Escherichia coli
Category: Metabolite Pathway / Metabolic

## Description
PreQ0 or 7-cyano-7-carbaguanine is biosynthesized by degrading GTP. GTP first interacts with water through a GTP cyclohydrolase resulting in the release of a formate, a hydrogen ion and a 7,8-dihydroneopterin 3'-triphosphate. The latter compound then interacts with water through a 6-carboxy-5,6,7,8-tetrahydropterin synthase resulting in a acetaldehyde, triphosphate, 2 hydrogen ion and 6-carboxy-5,6,7,8-tetrahydropterin. The latter compound then reacts spontaneously with a hydrogen ion resulting in the release of a ammonium molecule and a 7-carboxy-7-deazaguanine. This compound then interacts with ATP and ammonium through 7-cyano-7-deazaguanine synthase resulting in the release of water, phosphate, ADP, hydrogen ion and a 7-cyano-7-carbaguanine. The degradation of 7-cyano-7-deazaguanine can lead to produce a preQ1 or a queuine by reacting with 3 hydrogen ions and 2 NADPH through a 7-cyano-7-deazaguanine reductase. PreQ1 then interacts with a guanine 34 in tRNA through a tRNA-guanine transglycosylase resulting in a release of a guanine and a 7-aminomethyl-7-deazaguanosine 34 in tRNA. This nucleic acid then interacts with SAM through a S-adenosylmethionine tRNA ribosyltransferase-isomerase resulting in a release of a hydrogen ion, L-methionine, adenine and an epoxyqueuosine

## Proteins
7-cyano-7-deazaguanine synthase (queC, P77756); GTP cyclohydrolase 1 (folE, P0A6T5); NADPH-dependent 7-cyano-7-deazaguanine reductase (queF, Q46920); Queuine tRNA-ribosyltransferase (tgt, P0A847); S-adenosylmethionine:tRNA ribosyltransferase-isomerase (queA, P0A7F9); 6-carboxy-5,6,7,8-tetrahydropterin synthase (queD, P65870)

## Metabolites
6-Carboxy-5,6,7,8-tetrahydropterin; 7,8-dihydroneopterin 3'-triphosphate; 7-Aminomethyl-7-carbaguanine; 7-Aminomethyl-7-deazaguanosine; 7-Cyano-7-carbaguanine; 7-Deaza-7-carboxyguanine; Acetaldehyde; Adenine; Adenosine diphosphate; Adenosine triphosphate; Ammonium; Formic acid; Guanine; Guanosine triphosphate; Hydrogen Ion; L-Methionine; NADP; NADPH; Phosphate; Queuine; S-Adenosylmethionine; Triphosphate; Water; epoxyqueuosine

## Reactions
1. Water + Guanosine triphosphate => Hydrogen Ion + 7,8-dihydroneopterin 3'-triphosphate + Formic acid; enzyme: GTP cyclohydrolase I (folE); EC 3.5.4.16
2. Water + 7,8-dihydroneopterin 3'-triphosphate => 6-Carboxy-5,6,7,8-tetrahydropterin + 2 Hydrogen Ion + Triphosphate + Acetaldehyde; enzyme: 6-carboxy-5,6,7,8-tetrahydropterin synthase (queD); EC 4.1.2.50
3. 6-Carboxy-5,6,7,8-tetrahydropterin + Hydrogen Ion => Ammonium + 7-Deaza-7-carboxyguanine; spontaneous
4. Ammonium + 7-Deaza-7-carboxyguanine + Adenosine triphosphate => Adenosine diphosphate + Water + 7-Cyano-7-carbaguanine + Hydrogen Ion + Phosphate; enzyme: 7-cyano-7-deazaguanine synthase (queC); EC 6.3.4.20
5. 7-Cyano-7-carbaguanine + 3 Hydrogen Ion + 2 NADPH => 7-Aminomethyl-7-carbaguanine + 2 NADP; enzyme: 7-cyano-7-deazaguanine reductase (queF); EC 1.7.1.13
6. tRNA guanine + 7-Aminomethyl-7-carbaguanine => Guanine + 7-aminomethyl-7-deazaguanosine34 in tRNA; enzyme: tRNA-guanine transglycosylase (tgt); EC 2.4.2.29
7. 7-aminomethyl-7-deazaguanosine34 in tRNA + S-Adenosylmethionine => epoxyqueuosine + Adenine + Hydrogen Ion + L-Methionine; enzyme: S-adenosylmethionine:tRNA ribosyltransferase-isomerase (queA); EC 2.4.99.17
8. 7-Aminomethyl-7-carbaguanine <=> 7-Aminomethyl-7-deazaguanosine; spontaneous
9. 7-Cyano-7-carbaguanine + 3 Hydrogen Ion + 2 NADPH => Queuine + 2 NADP; enzyme: 7-cyano-7-deazaguanine reductase (queF)

## References
PMID 12697167, PMID 18721750, PMID 19354300, PMID 16164993, PMID 8494901, PMID 22905870, PMID 8323579, PMID 4550561, PMID 2988936, PMID 21502530, PMID 8347586, PMID 7849103, PMID 11532950, PMID 15767583, PMID 19925456, PMID 1665332, PMID 8304099, PMID 9278503, PMID 19231875, PMID 16738553, PMID 16199558, PMID 1706703